A compound

## Properties
- Sequence: Cys Ser Cys Lys Asp Met Thr Asp Lys Glu Cys Leu Tyr Phe Cys His Gln Asp Val Ile Trp (Disulfide bridge: 1-15; 3-11)
- Type: Peptide
- Organism: Atractaspis engaddensis [UP:SRTX_ATREN]

Name of this compound: Sarafotoxin S6b
KEGG compound C16176

## Cross-references
- CAS: 120972-53-4
- PubChem: 47205486
- ChEBI: 80362
- NIKKAJI: J258.435B
